Vitamin E
Bos taurus, Comparative Toxicogenomics Database, MeSH D014810

Vitamin E results in decreased activity of protein:
- XDH (PMID 35395231)

Interactions in context:
- Vitamin E inhibits the reaction [tert-Butylhydroperoxide results in increased activity of PLA2G4A protein] (PMID 16291515)

Effects on cell and tissue processes:
- Vitamin E affects positive regulation of male gonad development, in Genitalia, Male (PMID 24897786)
